Compound: 3-Hydroxybenzaldehyde
KEGG compound C03067

Properties
Formula: C7H6O2
Exact mass: 122.0368
Mol weight: 122.12

Reactions
3-Hydroxybenzyl alcohol + NADP+ <=> 3-Hydroxybenzaldehyde + NADPH + H+ (R04136, EC 1.1.1.97)
3-Hydroxybenzaldehyde + NADP+ + H2O <=> 3-Hydroxybenzoate + NADPH + H+ (R07666, EC 1.2.1.7)
3-Hydroxybenzaldehyde + NAD+ + H2O <=> 3-Hydroxybenzoate + NADH + H+ (R07667, EC 1.2.1.28, 1.2.1.64)

Pathways
Toluene degradation (map00623)
Microbial metabolism in diverse environments (map01120)
Degradation of aromatic compounds (map01220)

Cross-references
CAS: 100-83-4
PubChem: 5967
ChEBI: 16207
J-GLOBAL: J43.313F
